Organism: Homo sapiens
Source: CORUM
Purification: experimental preparation
Reference: PMID 10484328

Subunits (2):
- KCNB1 (potassium voltage-gated channel subfamily B member 1): Potassium voltage-gated channel subfamily B member 1
- KCNS3 (potassium voltage-gated channel modifier subfamily S member 3): Delayed-rectifier potassium channel regulatory subunit KCNS3

Complex: KCNS3-KCNB1 complex
Kv9.3 encodes an electrically silent subunit which associates with Kv2.1 and modulates its biophysical properties. The Kv2.1/9.3 heteromultimer, unlike Kv2.1, opens in the voltage range of the resting membrane potential of PA myocytes. Moreover, it was demonstrated that the activity of Kv2.1/Kv9.3 is tightly controlled by internal ATP and is reversibly inhibited by hypoxia. In conclusion, it was proposed that metabolic regulation of the Kv2.1/Kv9.3 heteromultimer may play an important role in hypoxic PA vasoconstriction and in the possible development of PA hypertension (PMID: 9362476).
Synonyms: Kv2.1/9.3 complex; Kv9.3-Kv2.1 complex
Functions: delayed rectifier potassium channel activity; potassium ion transmembrane transport
Drugs: 4-AP (fampridine) shifts the mid-point activation potential of Kv2.1/Kv9.3 potassium complex in rat arthery myocites (PMID: 9362476).
